Increased, Plasma HCY level leads to Induced, dysfunction of microcirculation
Key event relationship 1960, AOP-Wiki
Upstream event: Increased, Plasma HCY level
Downstream event: Induced, dysfunction of microcirculation

Part of:
- Inhibition of Cystathionine Beta synthase leading to impaired the early development of anterior-posterior axis (AOP 301)